Relations of Homo sapiens POLR3F in Comparative Toxicogenomics Database, through Pathway Commons
Gene-to-gene relations here were derived automatically, often by joining two papers through a shared chemical. They need not mean that one gene acts on the other.

POLR3F has its expression controlled by PPARA [PMID 19710929].
POLR3F is affected by 17beta-estradiol [PMID 31614463]; CGP 52608 [PMID 28238834]; Resveratrol [PMID 23557933]; benzene [PMID 19162166]; cadmium dichloride [PMID 25596134]; chloroacetaldehyde [PMID 25596134]; cidofovir anhydrous [PMID 25596134]; cisplatin [PMID 25596134]; clodronic acid [PMID 25596134]; cobalt dichloride [PMID 19376846]; cyclosporin A [PMID 25596134]; dicrotophos [PMID 28302478]; dioxygen [PMID 25596134]; doxorubicin [PMID 29803840]; methyl methanesulfonate [PMID 23649840, 26011545]; nickel sulfate [PMID 22714537]; pirinixic acid [PMID 19710929]; silicon dioxide [PMID 25895662]; sodium arsenite [PMID 22714537]; temozolomide [PMID 31758290]; valproic acid [PMID 29154799].
POLR3F is in a complex with RORA.